Left side:
- butanal: CHEBI:15743; formula C4H8O, charge 0; SMILES CCCC=O
- NADP(+) [NADP(3−)]: CHEBI:58349; formula C21H25N7O17P3, charge -3; SMILES NC(=O)c1ccc[n+]([C@@H]2O[C@H](COP(=O)([O-])OP(=O)([O-])OC[C@H]3O[C@@H](n4cnc5c(N)ncnc54)[C@H](OP(=O)([O-])[O-])[C@@H]3O)[C@@H](O)[C@H]2O)c1
- H2O [water]: CHEBI:15377; formula H2O, charge 0; SMILES O
Right side:
- butanoate [butyrate]: CHEBI:17968; formula C4H7O2, charge -1; SMILES CCCC(=O)[O-]
- NADPH [NADPH(4−)]: CHEBI:57783; formula C21H26N7O17P3, charge -4; SMILES NC(=O)C1=CN([C@@H]2O[C@H](COP(=O)([O-])OP(=O)([O-])OC[C@H]3O[C@@H](n4cnc5c(N)ncnc54)[C@H](OP(=O)([O-])[O-])[C@@H]3O)[C@@H](O)[C@H]2O)C=CC1
- 2 x H(+) [hydron]: CHEBI:15378; formula H, charge 1; SMILES [H+]
Reaction SMILES (left to right): [H]C(=O)CCC.NC(=O)C1=CC=C[N+]([C@@H]2O[C@H](COP(=O)([O-])OP(=O)([O-])OC[C@H]3O[C@@H](N4C=NC5=C4N=CN=C5N)[C@H](OP(=O)([O-])[O-])[C@@H]3O)[C@@H](O)[C@H]2O)=C1.[H]O[H]>>CCCC(=O)[O-].NC(=O)C1=CN([C@@H]2O[C@H](COP(=O)([O-])OP(=O)([O-])OC[C@H]3O[C@@H](N4C=NC5=C4N=CN=C5N)[C@H](OP(=O)([O-])[O-])[C@@H]3O)[C@@H](O)[C@H]2O)C=CC1.[H+].[H+]
Status: approved, chemically balanced.

Enzymes curated in Swiss-Prot (1 proteins, 1 organisms):
- Escherichia coli (strain K12): puuC, Gamma-glutamyl-gamma-aminobutyraldehyde dehydrogenase (P23883; experimental; PMID:18668238)

Literature: PMID:18668238

These participants make up RHEA:76659: butanal + NADP(+) + H2O = butanoate + NADPH + 2 H(+)
Gene Ontology function: GO:0033721 aldehyde dehydrogenase (NADP+) activity
Specific form of: a short-chain fatty aldehyde + NADP(+) + H2O = a short-chain fatty acid + NADPH + 2 H(+) (RHEA:76967)
